Organism: Plasmodium falciparum 3D7
Source: Malaria Parasite Metabolic Pathways (MPMP)

Proteins in the map:
- PF3D7_0611200: ap2 domain transcription factor ap2-exp2
- PF3D7_0719200: NIMA related kinase 4
- PF3D7_0730300: AP2 domain transcription factor AP2-L, putative
- PF3D7_1222600: AP2 domain transcription factor AP-G
- PF3D7_1250100: osmiophilic body protein g377
- PF3D7_1407000: LCCL domain-containing protein
- PF3D7_1408200: AP2 domain transcription factor AP2-G2
- PF3D7_1449500: AP2 domain transcription factor, putative, AP2-O5
- PF3D7_1475500: LCCL domain-containing protein

The pathway described above is: Single-cell transcriptomes

Category: Genetic Information Processing > Transcription- Biogenesis of RNA
